Alpha Klotho and phosphate homeostasis
Alpha Klotho and phosphate homeostasis. Ao Bian, et al. J Endocrinol Invest. ;37(11):1121-1126. PMC4485939, F1

Phosphate absorption from food is regulated by NaPi-2b and PiT-1 in small intestine, and phosphate reabsorption from urine by NaPi-2a, 2c and PiT-2 in renal proximal tubules. Gut and kidney are the two major organs to modulate phosphate excretion based on dietary intake and phosphate concentration in extracellular fluid, which is also maintained by phosphate trafficking across bone controlled by NaPi-2a and PiT-1 in osteoblast. Membrane αKlotho can regulate urinary phosphate excretion through FGF23 signaling pathway. In addition, soluble αKlotho can also exert phosphaturic action via a FGF23-independent manner to directly modulate NaPi-2a activity. The role of αKlotho in modulation of bone formation is known but αKlotho protein is not expressed in bone; soluble αKlotho is therefore considered an alternative candidate. How soluble αKlotho affects NaPi transport activity in the bone has not been addressed, although αKlotho has been shown to suppress NaPi-2a expression and activity in proximal tubules and PiT-1 expression and activity in vascular smooth muscle cells. Therefore, it is still premature to conclude that αKlotho can directly affect bone development and mineralization.

Text mining of the figure suggests these Homo sapiens genes: SLC20A2, SLC20A1
